Crosstalk between Autophagy and Inflammatory Processes in Cancer
Crosstalk between Autophagy and Inflammatory Processes in Cancer. Eun-Ji Lee, et al. Life (Basel). 2021 Sep;11(9):903. PMC8466094, F2

Autophagy signaling pathways involved in cancer-associated inflammation. Four signaling pathways, including (1) toll-like receptor (TLR) signaling cascade, (2) reactive oxygen species (ROS) signaling pathway, (3) inflammatory cytokine signaling pathway, and (4) IκB kinase (IKK)/Nuclear factor-κB (NF-κB) signaling axis, are shown in a schematic illustration. See the text for details. (TLR: toll-like receptor; ROS: reactive oxygen species; IKK: IκB kinase; NF-κB: Nuclear factor-κB).

Text mining of the figure suggests these Homo sapiens genes: MYD88, MTOR, IRGM, ATF2, ATF6, SQSTM1
Text mining of the figure suggests these Mus musculus genes: Myd88, Mtor, Atf2, Atf6, Becn1, Sqstm1
